MNXR134491: reaction in the MetaNetX namespace

Reaction: superoxide (MNXM1107906) + L-selenocysteine (MNXM732923) = Selenocysteine selenate (MNXM12926)
Not balanced or not checked.
Compounds:
- superoxide (MNXM1107906; chebi:18421), O2, charge -1, SMILES [O][O-]
- L-selenocysteine (MNXM732923; chebi:57843), C3H7NO2Se, charge 0, SMILES [NH3+][C@@H](C[SeH])C(=O)[O-]
- Selenocysteine selenate (MNXM12926; seedM:cpd03403)

The same reaction in each source database:
- ModelSEED rxn03376: O2- + Selenocysteine = Selenocysteine selenate
